# Biotin utilizing proteins

Organism: Homo sapiens
Source: MitoCarta3.0 (Rath et al. 2021, PMID:33174596)

Members (5):
- ACACA (acetyl-CoA carboxylase alpha): (matrix)
- ACACB (acetyl-CoA carboxylase beta): (outer membrane)
- MCCC1 (methylcrotonyl-CoA carboxylase subunit 1): (matrix)
- PC (pyruvate carboxylase): (matrix)
- PCCA (propionyl-CoA carboxylase subunit alpha): (matrix)

Parent terms: is a Vitamin metabolism
